Tenofovir Action Pathway
Source: PathBank, through Pathway Commons. Organism: Homo sapiens.
Genes (0): 
Small molecules (4): ADP; ATP; phosphate(3-); water
These relations were computed from reaction records, so a cited paper may support only one of the underlying steps.

Network:
- Each of water, ATP is used to produce ADP, phosphate(3-).
- water reacts with ATP.